A mathematical model

Component x
  values: x = 4.4, r1 = 0.2, r2 = 0.1, c1 = 0.1
  d(x)/dtime = z * (r1 * y + -r2 * x + c1)
Component y
  values: y = 1.25, r3 = 0.1, r4 = 0.1, c2 = 0.1, c3 = 0.005
  d(y)/dtime = epsilon * (r3 / z + -r4 * x + c2 + c3 * u)
Component z
  values: r5 = 0.1, r6 = 0.1, r7 = 0.05, z_ = 2, y_ = 1.24, delta = 0.01
  z = {1e-07 if abs(zReal) < 1e-07; otherwise zReal}
  d(zReal)/dtime = epsilon * delta * (r5 * (y - y_) * (z_ - z) + r6 * z * (z_ - z) - r7 * z)
Component u
  values: omega = 0.05
  d(u)/dtime = -omega * v
  d(v)/dtime = omega * u
Component model_constants
  values: epsilon = 0.1

This is Modelling insulin kinetics in response to oral glucose administration (CellML model).

Publication: PMID 11226623

Please note that this particular variant of the model is an extension of the basic core model. To the three variables described in the core model: plasma insulin concentration (x), glucose concentration (y) and the density of the pancreatic beta cells (z), we are adding a forth variable (u) which describes the temporal glucose absorption by the gastrointestinal tract.
ABSTRACT: This paper presents a nonlinear mathematical model of the glucose-insulin feedback system, which has been extended to incorporate the beta-cells' function on maintaining and regulating plasma insulin level in man. Initially, a gastrointestinal absorption term for glucose is utilized to effect the glucose absorption by the intestine and the subsequent release of glucose into the bloodstream, taking place at a given initial rate and falling off exponentially with time. An analysis of the model is carried out by the singular perturbation technique in order to derive boundary conditions on the system parameters which identify, in particular, the existence of limit cycles in our model system consistent with the oscillatory patterns often observed in clinical data. We then utilize a sinusoidal term to incorporate the temporal absorption of glucose in order to study the responses in the patients under ambulatory-fed conditions. A numerical investigation is carried out in this case to construct a bifurcation diagram to identify the ranges of parametric values for which chaotic behavior can be expected, leading to interesting biological interpretations.
model diagram Schematic diagram of the pancreatic beta-cells. Glucose production is by beta-cells and uptake is by gastrointestinal cells. Beta-cell formation and loss represent the rates at which beta-cells replicate and die.
The original paper reference is cited below:
Modeling insulin kinetics: responses to a single oral glucose administration or ambulatory-fed conditions. Yongwimon Lenbury, Sitipong Ruktamatakul, and Somkid Amornsamarnkul, 2001, Mathematical Biosciences, 59, 15-25. PubMed ID: 11226623